Reaction: 3 (S)-methylmalonyl-CoA + 9 H(+) + 6 NADPH + a long-chain acyl-[(phenol)carboxyphthiodiolenone synthase] = 3 CO2 + a trimethylated mycocerosyl-[mycocerosic acid synthase] + 6 NADP(+) + 3 CoA + 3 H2O
Mass and charge balanced.
Compounds:
- (S)-methylmalonyl-CoA (MNXM1107904; chebi:57327), C25H35N7O19P3S, charge -5, SMILES C[C@@H](C(=O)[O-])C(=O)SCCNC(=O)CCNC(=O)[C@H](O)C(C)(C)COP(=O)([O-])OP(=O)([O-])OC[C@H]1O[C@@H](N2C=NC3=C2N=CN=C3N)[C@H](O)[C@@H]1OP(=O)([O-])[O-]
- H(+) (MNXM1; mnx:PROTON), H, charge 1, SMILES [H+]
- NADPH (MNXM738702; chebi:57783), C21H26N7O17P3, charge -4, SMILES NC(=O)C1=CN([C@@H]2O[C@H](COP(=O)([O-])OP(=O)([O-])OC[C@H]3O[C@@H](N4C=NC5=C4N=CN=C5N)[C@H](OP(=O)([O-])[O-])[C@@H]3O)[C@@H](O)[C@H]2O)C=CC1
- a long-chain acyl-[(phenol)carboxyphthiodiolenone synthase] (MNXM743916; metacycM:Long-Chain-acyl-PpsAE), C27H48N3O9PS*3, charge -1, SMILES [*]CCCCCCCCCCCCC(=O)SCCNC(=O)CCNC(=O)[C@H](O)C(C)(C)COP(=O)([O-])OC[C@H](N[*])C([*])=O
- CO2 (MNXM13; chebi:16526), CO2, charge 0, SMILES O=C=O
- a trimethylated mycocerosyl-[mycocerosic acid synthase] (MNXM166832; metacycM:Tri-methylated-mycocerosyl-MAS), C36H66N3O9PS*3, charge -1, SMILES [*]CCCCCCCCCCCCC[C@@H](C)C[C@@H](C)C[C@@H](C)C(=O)SCCNC(=O)CCNC(=O)[C@H](O)C(C)(C)COP(=O)([O-])OC[C@H](N[*])C([*])=O
- NADP(+) (MNXM5; chebi:58349), C21H25N7O17P3, charge -3, SMILES NC(=O)C1=CC=C[N+]([C@@H]2O[C@H](COP(=O)([O-])OP(=O)([O-])OC[C@H]3O[C@@H](N4C=NC5=C4N=CN=C5N)[C@H](OP(=O)([O-])[O-])[C@@H]3O)[C@@H](O)[C@H]2O)=C1
- CoA (MNXM727276; chebi:57287), C21H32N7O16P3S, charge -4, SMILES CC(C)(COP(=O)([O-])OP(=O)([O-])OC[C@H]1O[C@@H](N2C=NC3=C2N=CN=C3N)[C@H](O)[C@@H]1OP(=O)([O-])[O-])[C@@H](O)C(=O)NCCC(=O)NCCS
- H2O (WATER; mnx:WATER), H2O, charge 0, SMILES [H]O[H]

The same reaction in each source database:
- MetaCyc: a long-chain fatty acyl-[mycocerosic acid synthase] + 3 (S)-methylmalonyl-CoA + 6 NADPH + 9 H+ => a trimethylated mycocerosyl-[mycocerosic acid synthase] + 3 coenzyme A + 3 CO2 + 6 NADP+ + 3 H2O

Names: mycocerosate synthase
EC numbers: 2.3.1.111 (mycocerosate synthase)
Source identifiers: MetaCyc RXN-18051
MetaNetX MNXR121366
